Chlorophyll biosynthesis in Chlorobium limicola (strain DSM 245 / NBRC 103803 / 6330)

Class: Porphyrin-containing compound metabolism

Member: Glutamyl-tRNA reductase, gene hemA (Clim_0894), UniProt B3EIN2, EC 1.2.1.70
  (S)-4-amino-5-oxopentanoate + tRNA(Glu) + NADP(+) = L-glutamyl-tRNA(Glu) + NADPH + H(+) [RHEA:12344]
  Evidence for the pathway: by sequence model
Member: Porphobilinogen deaminase, gene hemC (Clim_0893), UniProt B3EIN1, EC 2.5.1.61
  4 porphobilinogen + H2O = hydroxymethylbilane + 4 NH4(+) [RHEA:13185]
  Cofactors: dipyrromethane
  Evidence for the pathway: by sequence model
Member: Glutamate-1-semialdehyde 2,1-aminomutase, gene hemL (Clim_2394), UniProt B3EI07, EC 5.4.3.8
  (S)-4-amino-5-oxopentanoate = 5-aminolevulinate [RHEA:14265]
  Cofactors: pyridoxal 5'-phosphate
  Location: Cytoplasm
  Evidence for the pathway: by sequence model
